Pathway figure: Altered Gut Microbial Metabolites in Amnestic Mild Cognitive Impairment and Alzheimer’s Disease: Signals in Host–Microbe Interplay
Paper: Altered Gut Microbial Metabolites in Amnestic Mild Cognitive Impairment and Alzheimer’s Disease: Signals in Host–Microbe Interplay. Li Wu, et al. Nutrients. 2021 Jan;13(1):228. PMC7829997, F2
Possible Homo sapiens genes, matched automatically to the figure's text: IDO1, TRD, AHR

Caption: Dysregulation of fecal tryptophan metabolic pathway in AD patients. (a–c) Comparison of detected tryptophan metabolites in the kynurenine pathway, serotonin pathway, and indole derivatives among AD, aMCI, and HC groups. (d) There are three major tryptophan metabolism pathways: ① Kynurenine pathway mainly occurs in the liver or extrahepatic organs; ② Although neurotransmitter serotonin (5-hydroxytryptamine [5-HT]) can be synthesized in the brain, 90% of the body’s 5-HT is produced in the gut; ③ Tryptophan was directly transformed into indole and its derivatives in the gut controlled by gut microbiota, and many of the indole derivatives are potential AhR ligands. The detected tryptophan metabolites in the current study were marked with a white color and underlined. Note: Data are given as median with range. p values were determined by one-way ANOVA or Kruskal–Wallis test. * p < 0.05; ** p < 0.01; *** p < 0.001. Abbreviations: Trp, tryptophan; IDO1, indoleamine 2,3-dioxygenase 1; TpH, tryptophan hydroxylase; TMO, tryptophan 2-monooxygenase; TrD, tryptophan decarboxylase; ArAT, aromatic amino acid aminotransferases; TNA, tryptophanase; 5-HTP, 5-hydroxytryptophan; DL-5-MTP, DL-5-methoxytryptophan; IAM, indole-3-acetamide; IAA, indole acetic acid; IAAld, indole-3-acetaldehyde; IPYA, indole-3-pyruvic acid; IA, indoleacrylic acid; AhR, aryl hydrocarbon receptor.
